One subsystem of iECED1_1282, a genome-scale metabolic model of Escherichia coli ED1a: 37 reactions and 28 genes.

1. Murein L,D-endopeptidase (murein3px3p) (periplasm)
   H2O + Two disacharide linked murein units, tripeptide crosslinked tripeptide (A2pm->A2pm) (middle of chain) => Two linked disacharide tripeptide murein units (uncrosslinked, middle of chain)  (periplasm)
   MetaNetX MNXR143242

2. Murein lytic transglycosylase (murein3p3p) (periplasm)
   Two linked disacharide tripeptide murein units (uncrosslinked, middle of chain) => 2 N-Acetyl-D-glucosamine(anhydrous)N-Acetylmuramyl-tripeptide  (periplasm)
   Genes: emtA or mltC or yfhD or slt or mltA or mltB
   MetaNetX MNXR143247

3. N-Acetyl-D-glucosamine(anhydrous)N-Acetylmuramyl-tripeptide amidase (periplasm)
   N-Acetyl-D-glucosamine(anhydrous)N-Acetylmuramyl-tripeptide + H2O => L-alanine-D-glutamate-meso-2,6-diaminoheptanedioate + N-Acetyl-D-glucosamine(anhydrous)N-Acetylmuramic acid  (periplasm)
   Genes: amiA or amiC or amiB
   MetaNetX MNXR95543

4. Tripeptide (LalaDgluMdap) transport via ABC system (periplasm)
   L-alanine-D-glutamate-meso-2,6-diaminoheptanedioate [periplasm] + ATP [cytosol] + H2O [cytosol] => L-alanine-D-glutamate-meso-2,6-diaminoheptanedioate [cytosol] + ADP [cytosol] + H+ [cytosol] + Phosphate [cytosol]
   Genes: mppA and oppB and oppC and oppD and oppF
   MetaNetX MNXR94970

5. L-alanyl-gamma-D-glutamyl-meso-diaminopimelate hydrolase
   L-alanine-D-glutamate-meso-2,6-diaminoheptanedioate + H2O => Meso-2,6-Diaminoheptanedioate + L-alanine-D-glutamate  (cytosol)
   Genes: mpaA
   MetaNetX MNXR101002

6. L-alanyl-gamma-glutamate epimerase, EC 5.1.1.20
   L-alanine-D-glutamate <=> L-alanine-L-glutamate  (cytosol)
   Genes: ycjG
   Rhea 28394, 28395; KEGG R10938; MetaNetX MNXR95690

7. L-alanyl-gamma-L-glutamate peptidase, EC 3.4.13.18
   L-alanine-L-glutamate + H2O => L-Alanine + L-Glutamate  (cytosol)
   Genes: pepD
   Rhea 29336, 29337; MetaNetX MNXR101011

8. UDP-N-acetylmuramate:L-alanyl-gamma-D-glutamyl-meso-diaminopimelate ligase
   L-alanine-D-glutamate-meso-2,6-diaminoheptanedioate + ATP + UDP-N-acetylmuramate => ADP + H+ + Phosphate + UDP-N-acetylmuramoyl-L-alanyl-D-gamma-glutamyl-meso-2,6-diaminopimelate  (cytosol)
   Genes: mpl
   MetaNetX MNXR143440

9. GlcNAc-anhMurNAc transport in via proton symport (periplasm)
   N-Acetyl-D-glucosamine(anhydrous)N-Acetylmuramic acid [periplasm] + H+ [periplasm] => N-Acetyl-D-glucosamine(anhydrous)N-Acetylmuramic acid [cytosol] + H+ [cytosol]
   Genes: ampG
   MetaNetX MNXR95555

10. N-Acetyl-D-glucosamine(anhydrous)N-Acetylmuramyl beta -1,4-N-acetylglucosaminidase
   N-Acetyl-D-glucosamine(anhydrous)N-Acetylmuramic acid + H2O => N-Acetyl-D-glucosamine + 1,6-anhydrous-N-Acetylmuramate  (cytosol)
   Genes: nagZ
   MetaNetX MNXR95550

11. N-acetylglucosamine kinase, EC 2.7.1.59
   N-Acetyl-D-glucosamine + ATP => N-Acetyl-D-glucosamine 6-phosphate + ADP + H+  (cytosol)
   Genes: ycfX
   Rhea 17420, 17418; KEGG R01201; MetaNetX MNXR95249

12. 1,6-anhydrous-N-Acetylmuramate kinase
   1,6-anhydrous-N-Acetylmuramate + ATP + H2O => N-acetylmuramate 6-phosphate + ADP + H+  (cytosol)
   Genes: anmK
   MetaNetX MNXR95840

13. GlcNAc-anhMurNAc tripeptide transport in via proton symport (periplasm)
   N-Acetyl-D-glucosamine(anhydrous)N-Acetylmuramyl-tripeptide [periplasm] + H+ [periplasm] => N-Acetyl-D-glucosamine(anhydrous)N-Acetylmuramyl-tripeptide [cytosol] + H+ [cytosol]
   Genes: ampG
   MetaNetX MNXR95545

14. N-Acetyl-D-glucosamine(anhydrous)N-Acetylmuramyl-tripeptide amidase
   N-Acetyl-D-glucosamine(anhydrous)N-Acetylmuramyl-tripeptide + H2O => L-alanine-D-glutamate-meso-2,6-diaminoheptanedioate + N-Acetyl-D-glucosamine(anhydrous)N-Acetylmuramic acid  (cytosol)
   Genes: ampD
   MetaNetX MNXR95543

15. N-Acetyl-D-glucosamine(anhydrous)N-Acetylmuramyl-tripeptide beta -1,4-N-acetylglucosaminidase
   N-Acetyl-D-glucosamine(anhydrous)N-Acetylmuramyl-tripeptide + H2O => N-Acetyl-D-glucosamine + 1,6-anhydrous-N-Acetylmuramyl-tripeptide  (cytosol)
   Genes: nagZ
   MetaNetX MNXR95544

16. Anhydrous-N-Acetylmuramyl-tripeptide amidase
   1,6-anhydrous-N-Acetylmuramyl-tripeptide + H2O => L-alanine-D-glutamate-meso-2,6-diaminoheptanedioate + 1,6-anhydrous-N-Acetylmuramate  (cytosol)
   Genes: ampD
   MetaNetX MNXR95792

17. Murein L,D-endopeptidase (murein5px3p) (periplasm)
   H2O + Two disacharide linked murein units, pentapeptide corsslinked tripeptide (A2pm->A2pm) (middle of chain) => Two linked disacharide pentapeptide and tripeptide murein units (uncrosslinked, middle of chain)  (periplasm)
   MetaNetX MNXR143243

18. Murein D,D-endopeptidase (murein3px4p) (periplasm)
   H2O + Two disacharide linked murein units, tripeptide crosslinked tetrapeptide (A2pm->D-ala) (middle of chain) => Two linked disacharide tetrapeptide and tripeptide murein units (uncrosslinked, middle of chain)  (periplasm)
   Genes: dacB or mepA or pbpG
   MetaNetX MNXR101435

19. Murein lytic transglycosylase (murein4p3p) (periplasm)
   Two linked disacharide tetrapeptide and tripeptide murein units (uncrosslinked, middle of chain) => N-Acetyl-D-glucosamine(anhydrous)N-Acetylmuramyl-tripeptide + N-Acetyl-D-glucosamine(anhydrous)N-Acetylmuramyl-tetrapeptide  (periplasm)
   Genes: emtA or yfhD or mltC or slt or mltA or mltB
   MetaNetX MNXR143246

20. N-Acetyl-D-glucosamine(anhydrous)N-Acetylmuramyl-tetrapeptide amidase (periplasm)
   N-Acetyl-D-glucosamine(anhydrous)N-Acetylmuramyl-tetrapeptide + H2O => L-alanine-D-glutamate-meso-2,6-diaminoheptanedioate-D-alanine + N-Acetyl-D-glucosamine(anhydrous)N-Acetylmuramic acid  (periplasm)
   Genes: amiA or amiC or amiB
   MetaNetX MNXR95546

21. Tetrapeptide L,D-carboxypeptidase (periplasm)
   L-alanine-D-glutamate-meso-2,6-diaminoheptanedioate-D-alanine + H2O => L-alanine-D-glutamate-meso-2,6-diaminoheptanedioate + D-Alanine  (periplasm)
   MetaNetX MNXR95049

22. Tetrapeptide (LalaDgluMdapDala) transport via ABC system (periplasm)
   L-alanine-D-glutamate-meso-2,6-diaminoheptanedioate-D-alanine [periplasm] + ATP [cytosol] + H2O [cytosol] => L-alanine-D-glutamate-meso-2,6-diaminoheptanedioate-D-alanine [cytosol] + ADP [cytosol] + H+ [cytosol] + Phosphate [cytosol]
   Genes: oppA and oppB and oppC and oppD and oppF
   MetaNetX MNXR95050

23. Tetrapeptide L,D-carboxypeptidase
   L-alanine-D-glutamate-meso-2,6-diaminoheptanedioate-D-alanine + H2O => L-alanine-D-glutamate-meso-2,6-diaminoheptanedioate + D-Alanine  (cytosol)
   Genes: ldcA
   MetaNetX MNXR95049

24. UDP-N-acetylmuramate:L-alanyl-gamma-D-glutamyl-meso-diaminopimelate-D-alanine ligase
   L-alanine-D-glutamate-meso-2,6-diaminoheptanedioate-D-alanine + ATP + UDP-N-acetylmuramate => ADP + H+ + Phosphate + UDP-N-acetylmuramoyl-L-alanyl-D-gamma-glutamyl-meso-2,6-diaminopimelate-D-alanine  (cytosol)
   Genes: mpl
   MetaNetX MNXR143441

25. UDP-N-acetylmuramoyl-L-alanyl-D-gamma-glutamyl-meso-2,6-diaminopimelate-D-alanine L,D-carboxypeptidase
   H2O + UDP-N-acetylmuramoyl-L-alanyl-D-gamma-glutamyl-meso-2,6-diaminopimelate-D-alanine => D-Alanine + UDP-N-acetylmuramoyl-L-alanyl-D-gamma-glutamyl-meso-2,6-diaminopimelate  (cytosol)
   Genes: ldcA
   MetaNetX MNXR105116

26. N-Acetyl-D-glucosamine(anhydrous)N-Acetylmuramyl-tetrapeptide L,D-carboxypeptidase (periplasmic)
   N-Acetyl-D-glucosamine(anhydrous)N-Acetylmuramyl-tetrapeptide + H2O => D-Alanine + N-Acetyl-D-glucosamine(anhydrous)N-Acetylmuramyl-tripeptide  (periplasm)
   MetaNetX MNXR95547

27. GlcNAc-anhMurNAc tetrapeptide transport in via proton symport (periplasm)
   N-Acetyl-D-glucosamine(anhydrous)N-Acetylmuramyl-tetrapeptide [periplasm] + H+ [periplasm] => N-Acetyl-D-glucosamine(anhydrous)N-Acetylmuramyl-tetrapeptide [cytosol] + H+ [cytosol]
   Genes: ampG
   MetaNetX MNXR95549

28. N-Acetyl-D-glucosamine(anhydrous)N-Acetylmuramyl-tetrapeptide amidase
   N-Acetyl-D-glucosamine(anhydrous)N-Acetylmuramyl-tetrapeptide + H2O => L-alanine-D-glutamate-meso-2,6-diaminoheptanedioate-D-alanine + N-Acetyl-D-glucosamine(anhydrous)N-Acetylmuramic acid  (cytosol)
   Genes: ampD
   MetaNetX MNXR95546

29. N-Acetyl-D-glucosamine(anhydrous)N-Acetylmuramyl-tetrapeptide L,D-carboxypeptidase
   N-Acetyl-D-glucosamine(anhydrous)N-Acetylmuramyl-tetrapeptide + H2O => D-Alanine + N-Acetyl-D-glucosamine(anhydrous)N-Acetylmuramyl-tripeptide  (cytosol)
   Genes: ldcA
   MetaNetX MNXR95547

30. N-Acetyl-D-glucosamine(anhydrous)N-Acetylmuramyl-tetrapeptide beta -1,4-N-acetylglucosaminidase
   N-Acetyl-D-glucosamine(anhydrous)N-Acetylmuramyl-tetrapeptide + H2O => N-Acetyl-D-glucosamine + 1,6-anhydrous-N-Acetylmuramyl-tetrapeptide  (cytosol)
   Genes: nagZ
   MetaNetX MNXR95548

31. Anhydrous-N-Acetylmuramyl-tetrapeptide amidase
   1,6-anhydrous-N-Acetylmuramyl-tetrapeptide + H2O => L-alanine-D-glutamate-meso-2,6-diaminoheptanedioate-D-alanine + 1,6-anhydrous-N-Acetylmuramate  (cytosol)
   Genes: ampD
   MetaNetX MNXR95793

32. Anhydrous-N-Acetylmuramyl-tetrapeptide L,D-carboxypeptidase
   1,6-anhydrous-N-Acetylmuramyl-tetrapeptide + H2O => D-Alanine + 1,6-anhydrous-N-Acetylmuramyl-tripeptide  (cytosol)
   Genes: ldcA
   MetaNetX MNXR95794

33. Murein D,D-endopeptidase (murein5px4p) (periplasm)
   H2O + Two disacharide linked murein units, pentapeptide crosslinked tetrapeptide (A2pm->D-ala) (middle of chain) => Two linked disacharide pentapeptide and tetrapeptide murein units (uncrosslinked, middle of chain)  (periplasm)
   Genes: dacB or mepA or pbpG
   MetaNetX MNXR101436

34. Murein D,D-endopeptidase (murein4px4px4p) (periplasm)
   H2O + Three disacharide linked murein units (tetrapeptide crosslinked tetrapeptide (A2pm->D-ala) & tetrapeptide corsslinked tetrapeptide (A2pm->D-ala)) (middle of chain) => Three disacharide linked murein units (tetrapeptide crosslinked tetrapeptide (A2pm->D-ala), one uncrosslinked tetrapaptide) (middle of chain)  (periplasm)
   Genes: dacB or mepA or pbpG
   MetaNetX MNXR143211

35. Murein lytic transglycosylase (murein4px4p4p) (periplasm)
   Three disacharide linked murein units (tetrapeptide crosslinked tetrapeptide (A2pm->D-ala), one uncrosslinked tetrapaptide) (middle of chain) => N-Acetyl-D-glucosamine(anhydrous)N-Acetylmuramyl-tetrapeptide + Two disacharide linked murein units, tetrapeptide corsslinked tetrapeptide (A2pm->D-ala) (middle of chain)  (periplasm)
   Genes: mltB or emtA or mltC or yfhD or slt or mltA
   MetaNetX MNXR143248

36. Murein D,D-endopeptidase (murein4px4p) (periplasm)
   H2O + Two disacharide linked murein units, tetrapeptide corsslinked tetrapeptide (A2pm->D-ala) (middle of chain) => Two linked disacharide tetrapeptide murein units (uncrosslinked, middle of chain)  (periplasm)
   Genes: dacB or mepA or pbpG
   MetaNetX MNXR143210

37. Murein lytic transglycosylase (murein4p4p) (periplasm)
   Two linked disacharide tetrapeptide murein units (uncrosslinked, middle of chain) => 2 N-Acetyl-D-glucosamine(anhydrous)N-Acetylmuramyl-tetrapeptide  (periplasm)
   Genes: yfhD or mltC or slt or mltA or mltB or emtA
   MetaNetX MNXR143245

Genes: ycfX, mppA, oppB, oppC, oppD, oppF, ldcA, oppA, ycjG, ampD, amiA, amiC, amiB, nagZ, ampG, anmK, mpaA, pepD, dacB, mepA, pbpG, yfhD, mltC, slt, mltA, mltB, emtA, mpl

Subsystem: Murein Recycling